Reaction: H2O + 3-((1-Carboxyethenyl)oxy)cyclohepta-1,6-diene-1-carboxylate <-> Pyruvate + Cyclohepta-3-hydroxy-1,6-diene-1-carboxylate (SABIO-RK)

Escherichia coli: isochorismatase (EC 3.3.2.1), entB (P0ADI4). Source: Subcloning of the enterobactin biosynthetic gene entB: expression, purification, characterization, and substrate specificity of isochorismatase (PMID 2139796).
  H2O + 3-((1-Carboxyethenyl)oxy)cyclohepta-1,6-diene-1-carboxylate => Pyruvate + Cyclohepta-3-hydroxy-1,6-diene-1-carboxylate; recombinant; pH 7.01, 37 °C; Km(3-((1-Carboxyethenyl)oxy)cyclohepta-1,6-diene-1-carboxylate) 0.00012 M, kcat/Km(3-((1-Carboxyethenyl)oxy)cyclohepta-1,6-diene-1-carboxylate) 7.5e+04 M^-1 s^-1, kcat 9 s^-1